HIRA (histone cell cycle regulator)
Homo sapiens, CollecTRI2

Regulator class: transcription cofactor
Content: signed links from curated resources and from text mining of abstracts (ExTRI2); counts in brackets are statements of an increase or a decrease

Activated targets (7):
- GATA1 (GATA binding protein 1): ExTRI2; PMID 25197097
- KLF1 (KLF transcription factor 1): ExTRI2; PMID 25197097
- MYOD1 (myogenic differentiation 1): ExTRI2; PMID 27515126, 21173268
- FLT1 (fms related receptor tyrosine kinase 1): ExTRI2 (2 up, 0 down); PMID 21041298
- CTNNB1 (catenin beta 1): ExTRI2; PMID 28515277
- HBB (hemoglobin subunit beta): ExTRI2 (2 up, 0 down); PMID 25197097
- RUNX1 (RUNX family transcription factor 1): ExTRI2; PMID 25847244

Repressed targets (4):
- IGHD (immunoglobulin heavy constant delta): ExTRI2 (1 up, 1 down); PMID 34873043
- WNT2 (Wnt family member 2): ExTRI2; PMID 17643369
- ATF3 (activating transcription factor 3): ExTRI2; PMID 34158510
- PLB1 (phospholipase B1): TRRUST; PMID 9809417

Targets with no sign in the literature, given a positive sign by the database's default rules (7):
- TNNT3 (troponin T3, fast skeletal type): ExTRI2; PMID 27518902
- TBX2 (T-box transcription factor 2): ExTRI2; PMID 30030774
- GATA6 (GATA binding protein 6): ExTRI2; PMID 30030774
- MYOG (myogenin): ExTRI2; PMID 21414300
- TNNI2 (troponin I2, fast skeletal type): ExTRI2; PMID 27518902
- MEIS1 (Meis homeobox 1): ExTRI2; PMID 30030774
- AR (androgen receptor): ExTRI2; PMID 37214820
